Bordbar2011_TissueSpecific-Myocyte_MetablicNetwork (BioModels MODEL1111070002): Transport, Peroxisomal
Organism: Homo sapiens
6 reactions and 3 genes.

- ADP [cytoplasm] + ATP [peroxisome] ⇌ ATP [cytoplasm] + ADP [peroxisome]. ATP/ADP transport, peroxisome, no gene assigned.
- Dimethylallyl diphosphate [peroxisome] ⇌ Dimethylallyl diphosphate [cytoplasm]. dimethylallyl diphosphate transport, peroxisome, no gene assigned.
- Isopentenyl diphosphate [peroxisome] ⇌ Isopentenyl diphosphate [cytoplasm]. isopentenyl diphosphate transport, peroxisome, no gene assigned.
- (R)-Mevalonate [peroxisome] ⇌ (R)-Mevalonate [cytoplasm]. mevalonate transport, peroxisome, no gene assigned.
- H+ [cytoplasm] + Phosphate [cytoplasm] ⇌ H+ [peroxisome] + Phosphate [peroxisome]. phosphate peroxisomal transport via proton symport, no gene assigned.
- H+ [cytoplasm] + Phosphate [cytoplasm] ⇌ H+ [endoplasmic_reticulum] + Phosphate [endoplasmic_reticulum]. phosphate transporter, endoplasmic reticulum, encoded by NM_001098486.1 or NM_006632.3 or NM_020309.2.

Genes: NM_001098486.1, NM_006632.3, NM_020309.2